# small subunit ribosomal protein S21
KEGG ortholog K02970
Symbol: RP-S21, MRPS21, rpsU

[Pathways]
  Ribosome (map03010)

[Functional classification]
  KEGG Orthology (KO) > Brite Hierarchies > Protein families: genetic information processing > Ribosome
  Ribosome > Ribosomal proteins > Mitochondria/ Chloroplast > Small subunit
  Ribosome > Ribosomal proteins > Bacteria > Small subunit
  Ribosomal proteins [br01610.html] > Ribosomal proteins in prokaryotes and eukaryotes

[Genes in model organisms]
  Homo sapiens (human): MRPS21
  Mus musculus (house mouse): Gm6686, Mrps21
  Drosophila melanogaster (fruit fly): mRpS21
  Caenorhabditis elegans (nematode): mrps-21
  Arabidopsis thaliana (thale cress): AT3G26360
  Escherichia coli K-12 MG1655: rpsU
  Bacillus subtilis subsp. subtilis 168: rpsU
  Rattus norvegicus (rat): Mrps21l, Mrps21
  Danio rerio (zebrafish): mrps21
  Oryza sativa japonica (Japanese rice): 4333797
  Pseudomonas aeruginosa PAO1: rpsU
  Synechocystis sp. PCC 6803: rps21

[Cross-references]
  COG: COG0828
  GO: 0005763 0022627

[References]
  Sato N et al. Temperature-dependent regulation of the ribosomal small-subunit protein S21 in the cyanobacterium Anabaena variabilis M3. J Bacteriol 179:7063-71 (1997) PMID:9371454
  Burton ZF et al. The operon that encodes the sigma subunit of RNA polymerase also encodes ribosomal protein S21 and DNA primase in E. coli K12. Cell 32:335-49 (1983) PMID:6186393
